Reaction: H(+) + acetate + a phenol = a phenyl acetate + H2O
Mass and charge balanced.
Compounds:
- H(+) (MNXM1; mnx:PROTON), H, charge 1, SMILES [H+]
- acetate (MNXM26; chebi:30089), C2H3O2, charge -1, SMILES CC(=O)[O-]
- a phenol (MNXM96902; chebi:33853), C6HO*5, charge 0, SMILES [*]C1=C([*])C([*])=C(O)C([*])=C1[*]
- a phenyl acetate (MNXM589137; chebi:140310), C8H3O2*5, charge 0, SMILES [*]C1=C([*])C([*])=C(OC(C)=O)C([*])=C1[*]
- H2O (WATER; mnx:WATER), H2O, charge 0, SMILES [H]O[H]

The same reaction in each source database:
- Rhea: a phenyl acetate + H2O = a phenol + acetate + H(+)
- ModelSEED: H2O + Phenyl-Acetates = Acetate + H+ + Phenols

Names: arylesterase
EC numbers: 3.1.1.2 (arylesterase)
Source identifiers: Rhea 17309, ModelSEED rxn48258
MetaNetX MNXR165869
